Enzyme Inhibitors (part 3 of 9)
Homo sapiens, Comparative Toxicogenomics Database, MeSH D004791

- [Enzyme Inhibitors results in decreased activity of OGA protein] which results in increased O-linked glycosylation of EIF1AY protein (PMID 23301498)
- [Enzyme Inhibitors results in decreased activity of OGA protein] which results in increased O-linked glycosylation of EIF2AK2 protein (PMID 23301498)
- [Enzyme Inhibitors results in decreased activity of OGA protein] which results in increased O-linked glycosylation of EIF2B3 protein (PMID 23301498)
- [Enzyme Inhibitors results in decreased activity of OGA protein] which results in increased O-linked glycosylation of EIF2B4 protein (PMID 23301498)
- [Enzyme Inhibitors results in decreased activity of OGA protein] which results in increased O-linked glycosylation of EIF2D protein (PMID 23301498)
- [Enzyme Inhibitors results in decreased activity of OGA protein] which results in increased O-linked glycosylation of EIF2S2 protein (PMID 23301498)
- [Enzyme Inhibitors results in decreased activity of OGA protein] which results in increased O-linked glycosylation of EIF2S3 protein (PMID 23301498)
- [Enzyme Inhibitors results in decreased activity of OGA protein] which results in increased O-linked glycosylation of EIF3D protein (PMID 23301498)
- [Enzyme Inhibitors results in decreased activity of OGA protein] which results in increased O-linked glycosylation of EIF3E protein (PMID 23301498)
- [Enzyme Inhibitors results in decreased activity of OGA protein] which results in increased O-linked glycosylation of EIF3G protein (PMID 23301498)
- [Enzyme Inhibitors results in decreased activity of OGA protein] which results in increased O-linked glycosylation of EIF3K protein (PMID 23301498)
- [Enzyme Inhibitors results in decreased activity of OGA protein] which results in increased O-linked glycosylation of EIF3M protein (PMID 23301498)
- [Enzyme Inhibitors results in decreased activity of OGA protein] which results in increased O-linked glycosylation of EIF4A1 protein (PMID 23301498)
- [Enzyme Inhibitors results in decreased activity of OGA protein] which results in increased O-linked glycosylation of EIF4B protein (PMID 23301498)
- [Enzyme Inhibitors results in decreased activity of OGA protein] which results in increased O-linked glycosylation of EIF4EBP1 protein (PMID 23301498)
- [Enzyme Inhibitors results in decreased activity of OGA protein] which results in increased O-linked glycosylation of EIF4G1 protein (PMID 23301498)
- [Enzyme Inhibitors results in decreased activity of OGA protein] which results in increased O-linked glycosylation of EIF4G3 protein (PMID 23301498)
- [Enzyme Inhibitors results in decreased activity of OGA protein] which results in increased O-linked glycosylation of EIF5 protein (PMID 23301498)
- [Enzyme Inhibitors results in decreased activity of OGA protein] which results in increased O-linked glycosylation of EIF5A protein (PMID 23301498)
- [Enzyme Inhibitors results in decreased activity of OGA protein] which results in increased O-linked glycosylation of EIF5B protein (PMID 23301498)
- [Enzyme Inhibitors results in decreased activity of OGA protein] which results in increased O-linked glycosylation of EIF6 protein (PMID 23301498)
- [Enzyme Inhibitors results in decreased activity of OGA protein] which results in increased O-linked glycosylation of ELAC2 protein (PMID 23301498)
- [Enzyme Inhibitors results in decreased activity of OGA protein] which results in increased O-linked glycosylation of ELAVL1 protein (PMID 23301498)
- [Enzyme Inhibitors results in decreased activity of OGA protein] which results in increased O-linked glycosylation of ELOA protein (PMID 23301498)
- [Enzyme Inhibitors results in decreased activity of OGA protein] which results in increased O-linked glycosylation of ELOB protein (PMID 23301498)
- [Enzyme Inhibitors results in decreased activity of OGA protein] which results in increased O-linked glycosylation of ELP1 protein (PMID 23301498)
- [Enzyme Inhibitors results in decreased activity of OGA protein] which results in increased O-linked glycosylation of ELP2 protein (PMID 23301498)
- [Enzyme Inhibitors results in decreased activity of OGA protein] which results in increased O-linked glycosylation of EMD protein (PMID 23301498)
- [Enzyme Inhibitors results in decreased activity of OGA protein] which results in increased O-linked glycosylation of EML4 protein (PMID 23301498)
- [Enzyme Inhibitors results in decreased activity of OGA protein] which results in increased O-linked glycosylation of EMSY protein (PMID 23301498)
- [Enzyme Inhibitors results in decreased activity of OGA protein] which results in increased O-linked glycosylation of ENO1 protein (PMID 23301498)
- [Enzyme Inhibitors results in decreased activity of OGA protein] which results in increased O-linked glycosylation of ENTR1 protein (PMID 23301498)
- [Enzyme Inhibitors results in decreased activity of OGA protein] which results in increased O-linked glycosylation of EPB41L2 protein (PMID 23301498)
- [Enzyme Inhibitors results in decreased activity of OGA protein] which results in increased O-linked glycosylation of EPPK1 protein (PMID 23301498)
- [Enzyme Inhibitors results in decreased activity of OGA protein] which results in increased O-linked glycosylation of EPRS1 protein (PMID 23301498)
- [Enzyme Inhibitors results in decreased activity of OGA protein] which results in increased O-linked glycosylation of EPS15 protein (PMID 23301498)
- [Enzyme Inhibitors results in decreased activity of OGA protein] which results in increased O-linked glycosylation of ERCC6L protein (PMID 23301498)
- [Enzyme Inhibitors results in decreased activity of OGA protein] which results in increased O-linked glycosylation of ERI3 protein (PMID 23301498)
- [Enzyme Inhibitors results in decreased activity of OGA protein] which results in increased O-linked glycosylation of ERO1A protein (PMID 23301498)
- [Enzyme Inhibitors results in decreased activity of OGA protein] which results in increased O-linked glycosylation of ERP44 protein (PMID 23301498)
- [Enzyme Inhibitors results in decreased activity of OGA protein] which results in increased O-linked glycosylation of ESD protein (PMID 23301498)
- [Enzyme Inhibitors results in decreased activity of OGA protein] which results in increased O-linked glycosylation of ESYT1 protein (PMID 23301498)
- [Enzyme Inhibitors results in decreased activity of OGA protein] which results in increased O-linked glycosylation of EWSR1 protein (PMID 23301498)
- [Enzyme Inhibitors results in decreased activity of OGA protein] which results in increased O-linked glycosylation of EXOSC10 protein (PMID 23301498)
- [Enzyme Inhibitors results in decreased activity of OGA protein] which results in increased O-linked glycosylation of EXOSC3 protein (PMID 23301498)
- [Enzyme Inhibitors results in decreased activity of OGA protein] which results in increased O-linked glycosylation of EXOSC5 protein (PMID 23301498)
- [Enzyme Inhibitors results in decreased activity of OGA protein] which results in increased O-linked glycosylation of EXOSC6 protein (PMID 23301498)
- [Enzyme Inhibitors results in decreased activity of OGA protein] which results in increased O-linked glycosylation of EYA3 protein (PMID 23301498)
- [Enzyme Inhibitors results in decreased activity of OGA protein] which results in increased O-linked glycosylation of EZR protein (PMID 23301498)
- [Enzyme Inhibitors results in decreased activity of OGA protein] which results in increased O-linked glycosylation of FABP5 protein (PMID 23301498)
- [Enzyme Inhibitors results in decreased activity of OGA protein] which results in increased O-linked glycosylation of FADD protein (PMID 23301498)
- [Enzyme Inhibitors results in decreased activity of OGA protein] which results in increased O-linked glycosylation of FAF1 protein (PMID 23301498)
- [Enzyme Inhibitors results in decreased activity of OGA protein] which results in increased O-linked glycosylation of FAM118A protein (PMID 23301498)
- [Enzyme Inhibitors results in decreased activity of OGA protein] which results in increased O-linked glycosylation of FAM120A protein (PMID 23301498)
- [Enzyme Inhibitors results in decreased activity of OGA protein] which results in increased O-linked glycosylation of FAM120B protein (PMID 23301498)
- [Enzyme Inhibitors results in decreased activity of OGA protein] which results in increased O-linked glycosylation of FAM98A protein (PMID 23301498)
- [Enzyme Inhibitors results in decreased activity of OGA protein] which results in increased O-linked glycosylation of FAM98B protein (PMID 23301498)
- [Enzyme Inhibitors results in decreased activity of OGA protein] which results in increased O-linked glycosylation of FANCD2 protein (PMID 23301498)
- [Enzyme Inhibitors results in decreased activity of OGA protein] which results in increased O-linked glycosylation of FANCI protein (PMID 23301498)
- [Enzyme Inhibitors results in decreased activity of OGA protein] which results in increased O-linked glycosylation of FARSB protein (PMID 23301498)
- [Enzyme Inhibitors results in decreased activity of OGA protein] which results in increased O-linked glycosylation of FASN protein (PMID 23301498)
- [Enzyme Inhibitors results in decreased activity of OGA protein] which results in increased O-linked glycosylation of FAU protein (PMID 23301498)
- [Enzyme Inhibitors results in decreased activity of OGA protein] which results in increased O-linked glycosylation of FBL protein (PMID 23301498)
- [Enzyme Inhibitors results in decreased activity of OGA protein] which results in increased O-linked glycosylation of FBXO30 protein (PMID 23301498)
- [Enzyme Inhibitors results in decreased activity of OGA protein] which results in increased O-linked glycosylation of FECH protein (PMID 23301498)
- [Enzyme Inhibitors results in decreased activity of OGA protein] which results in increased O-linked glycosylation of FERMT2 protein (PMID 23301498)
- [Enzyme Inhibitors results in decreased activity of OGA protein] which results in increased O-linked glycosylation of FHL1 protein (PMID 23301498)
- [Enzyme Inhibitors results in decreased activity of OGA protein] which results in increased O-linked glycosylation of FIP1L1 protein (PMID 23301498)
- [Enzyme Inhibitors results in decreased activity of OGA protein] which results in increased O-linked glycosylation of FKBP15 protein (PMID 23301498)
- [Enzyme Inhibitors results in decreased activity of OGA protein] which results in increased O-linked glycosylation of FKBP1A protein (PMID 23301498)
- [Enzyme Inhibitors results in decreased activity of OGA protein] which results in increased O-linked glycosylation of FKBP3 protein (PMID 23301498)
- [Enzyme Inhibitors results in decreased activity of OGA protein] which results in increased O-linked glycosylation of FKBP4 protein (PMID 23301498)
- [Enzyme Inhibitors results in decreased activity of OGA protein] which results in increased O-linked glycosylation of FKBP5 protein (PMID 23301498)
- [Enzyme Inhibitors results in decreased activity of OGA protein] which results in increased O-linked glycosylation of FLAD1 protein (PMID 23301498)
- [Enzyme Inhibitors results in decreased activity of OGA protein] which results in increased O-linked glycosylation of FLNA protein (PMID 23301498)
- [Enzyme Inhibitors results in decreased activity of OGA protein] which results in increased O-linked glycosylation of FLNB protein (PMID 23301498)
- [Enzyme Inhibitors results in decreased activity of OGA protein] which results in increased O-linked glycosylation of FLYWCH2 protein (PMID 23301498)
- [Enzyme Inhibitors results in decreased activity of OGA protein] which results in increased O-linked glycosylation of FNBP4 protein (PMID 23301498)
- [Enzyme Inhibitors results in decreased activity of OGA protein] which results in increased O-linked glycosylation of FOXG1 protein (PMID 23301498)
- [Enzyme Inhibitors results in decreased activity of OGA protein] which results in increased O-linked glycosylation of FOXK1 protein (PMID 23301498)
- [Enzyme Inhibitors results in decreased activity of OGA protein] which results in increased O-linked glycosylation of FOXO3 protein (PMID 23301498)
- [Enzyme Inhibitors results in decreased activity of OGA protein] which results in increased O-linked glycosylation of FRG1 protein (PMID 23301498)
- [Enzyme Inhibitors results in decreased activity of OGA protein] which results in increased O-linked glycosylation of FSCN1 protein (PMID 23301498)
- [Enzyme Inhibitors results in decreased activity of OGA protein] which results in increased O-linked glycosylation of FTO protein (PMID 23301498)
- [Enzyme Inhibitors results in decreased activity of OGA protein] which results in increased O-linked glycosylation of FTSJ1 protein (PMID 23301498)
- [Enzyme Inhibitors results in decreased activity of OGA protein] which results in increased O-linked glycosylation of FTSJ3 protein (PMID 23301498)
- [Enzyme Inhibitors results in decreased activity of OGA protein] which results in increased O-linked glycosylation of FUBP1 protein (PMID 23301498)
- [Enzyme Inhibitors results in decreased activity of OGA protein] which results in increased O-linked glycosylation of FUBP3 protein (PMID 23301498)
- [Enzyme Inhibitors results in decreased activity of OGA protein] which results in increased O-linked glycosylation of FUS protein (PMID 23301498)
- [Enzyme Inhibitors results in decreased activity of OGA protein] which results in increased O-linked glycosylation of FXR1 protein (PMID 23301498)
- [Enzyme Inhibitors results in decreased activity of OGA protein] which results in increased O-linked glycosylation of FXR2 protein (PMID 23301498)
- [Enzyme Inhibitors results in decreased activity of OGA protein] which results in increased O-linked glycosylation of G6PD protein (PMID 23301498)
- [Enzyme Inhibitors results in decreased activity of OGA protein] which results in increased O-linked glycosylation of GAK protein (PMID 23301498)
- Enzyme Inhibitors binds to and results in decreased activity of GALK1 protein (PMID 20696150)
- [Enzyme Inhibitors binds to and results in decreased activity of GALK1 protein] which results in decreased abundance of galactose-1-phosphate (PMID 20696150)
- [Enzyme Inhibitors results in decreased activity of OGA protein] which results in increased O-linked glycosylation of GAPDH protein (PMID 23301498)
- [Enzyme Inhibitors results in decreased activity of OGA protein] which results in increased O-linked glycosylation of GAPVD1 protein (PMID 23301498)
- [Enzyme Inhibitors results in decreased activity of OGA protein] which results in increased O-linked glycosylation of GARS1 protein (PMID 23301498)
- [Enzyme Inhibitors results in decreased activity of OGA protein] which results in increased O-linked glycosylation of GART protein (PMID 23301498)
- [Enzyme Inhibitors results in decreased activity of OGA protein] which results in increased O-linked glycosylation of GATAD2B protein (PMID 23301498)
- [Enzyme Inhibitors results in decreased activity of OGA protein] which results in increased O-linked glycosylation of GCFC2 protein (PMID 23301498)
- [Enzyme Inhibitors results in decreased activity of OGA protein] which results in increased O-linked glycosylation of GCLC protein (PMID 23301498)
- [Enzyme Inhibitors results in decreased activity of OGA protein] which results in increased O-linked glycosylation of GCLM protein (PMID 23301498)
- [Enzyme Inhibitors results in decreased activity of OGA protein] which results in increased O-linked glycosylation of GCN1 protein (PMID 23301498)
- [Enzyme Inhibitors results in decreased activity of OGA protein] which results in increased O-linked glycosylation of GDI2 protein (PMID 23301498)
- [Enzyme Inhibitors results in decreased activity of OGA protein] which results in increased O-linked glycosylation of GEMIN2 protein (PMID 23301498)
- [Enzyme Inhibitors results in decreased activity of OGA protein] which results in increased O-linked glycosylation of GEMIN4 protein (PMID 23301498)
- [Enzyme Inhibitors results in decreased activity of OGA protein] which results in increased O-linked glycosylation of GEMIN5 protein (PMID 23301498)
- [Enzyme Inhibitors results in decreased activity of OGA protein] which results in increased O-linked glycosylation of GEMIN6 protein (PMID 23301498)
- [Enzyme Inhibitors results in decreased activity of OGA protein] which results in increased O-linked glycosylation of GFER protein (PMID 23301498)
- [Enzyme Inhibitors results in decreased activity of OGA protein] which results in increased O-linked glycosylation of GFPT1 protein (PMID 23301498)
- [Enzyme Inhibitors results in decreased activity of OGA protein] which results in increased O-linked glycosylation of GFRA2 protein (PMID 23301498)
- [Enzyme Inhibitors results in decreased activity of OGA protein] which results in increased O-linked glycosylation of GGH protein (PMID 23301498)
- [Enzyme Inhibitors results in decreased activity of OGA protein] which results in increased O-linked glycosylation of GIGYF2 protein (PMID 23301498)
- [Enzyme Inhibitors results in decreased activity of OGA protein] which results in increased O-linked glycosylation of GLCCI1 protein (PMID 23301498)
- [Enzyme Inhibitors results in decreased activity of OGA protein] which results in increased O-linked glycosylation of GLMN protein (PMID 23301498)
- [Enzyme Inhibitors results in decreased activity of OGA protein] which results in increased O-linked glycosylation of GLO1 protein (PMID 23301498)
- [Enzyme Inhibitors results in decreased activity of OGA protein] which results in increased O-linked glycosylation of GLOD4 protein (PMID 23301498)
- [Enzyme Inhibitors results in decreased activity of OGA protein] which results in increased O-linked glycosylation of GLUL protein (PMID 23301498)
- [Enzyme Inhibitors results in decreased activity of OGA protein] which results in increased O-linked glycosylation of GMDS protein (PMID 23301498)
- [Enzyme Inhibitors results in decreased activity of OGA protein] which results in increased O-linked glycosylation of GMPS protein (PMID 23301498)
- [Enzyme Inhibitors results in decreased activity of OGA protein] which results in increased O-linked glycosylation of GNB1L protein (PMID 23301498)
- [Enzyme Inhibitors results in decreased activity of OGA protein] which results in increased O-linked glycosylation of GNL3 protein (PMID 23301498)
- [Enzyme Inhibitors results in decreased activity of OGA protein] which results in increased O-linked glycosylation of GNPNAT1 protein (PMID 23301498)
- [Enzyme Inhibitors results in decreased activity of OGA protein] which results in increased O-linked glycosylation of GNS protein (PMID 23301498)
- [Enzyme Inhibitors results in decreased activity of OGA protein] which results in increased O-linked glycosylation of GOLGA2 protein (PMID 23301498)
- [Enzyme Inhibitors results in decreased activity of OGA protein] which results in increased O-linked glycosylation of GOLGA3 protein (PMID 23301498)
- [Enzyme Inhibitors results in decreased activity of OGA protein] which results in increased O-linked glycosylation of GOLPH3 protein (PMID 23301498)
- [Enzyme Inhibitors results in decreased activity of OGA protein] which results in increased O-linked glycosylation of GORAB protein (PMID 23301498)
- [Enzyme Inhibitors results in decreased activity of OGA protein] which results in increased O-linked glycosylation of GORASP2 protein (PMID 23301498)
- [Enzyme Inhibitors results in decreased activity of OGA protein] which results in increased O-linked glycosylation of GOT1 protein (PMID 23301498)
- [Enzyme Inhibitors results in decreased activity of OGA protein] which results in increased O-linked glycosylation of GOT2 protein (PMID 23301498)
- [Enzyme Inhibitors results in decreased activity of OGA protein] which results in increased O-linked glycosylation of GPATCH4 protein (PMID 23301498)
- [Enzyme Inhibitors results in decreased activity of OGA protein] which results in increased O-linked glycosylation of GPATCH8 protein (PMID 23301498)
- [Enzyme Inhibitors results in decreased activity of OGA protein] which results in increased O-linked glycosylation of GPD2 protein (PMID 23301498)
- [Enzyme Inhibitors results in decreased activity of OGA protein] which results in increased O-linked glycosylation of GPHN protein (PMID 23301498)
- [Enzyme Inhibitors results in decreased activity of OGA protein] which results in increased O-linked glycosylation of GPI protein (PMID 23301498)
- [Enzyme Inhibitors results in decreased activity of OGA protein] which results in increased O-linked glycosylation of GPKOW protein (PMID 23301498)
- [Enzyme Inhibitors results in decreased activity of OGA protein] which results in increased O-linked glycosylation of GPX4 protein (PMID 23301498)
- [Enzyme Inhibitors results in decreased activity of OGA protein] which results in increased O-linked glycosylation of GRB2 protein (PMID 23301498)
- [Enzyme Inhibitors results in decreased activity of OGA protein] which results in increased O-linked glycosylation of GRIPAP1 protein (PMID 23301498)
- [Enzyme Inhibitors results in decreased activity of OGA protein] which results in increased O-linked glycosylation of GRPEL1 protein (PMID 23301498)
- [Enzyme Inhibitors results in decreased activity of OGA protein] which results in increased O-linked glycosylation of GRPEL2 protein (PMID 23301498)
- [Enzyme Inhibitors results in decreased activity of OGA protein] which results in increased O-linked glycosylation of GRSF1 protein (PMID 23301498)
- [Enzyme Inhibitors results in decreased activity of OGA protein] which results in increased O-linked glycosylation of GRWD1 protein (PMID 23301498)
- [Enzyme Inhibitors results in decreased activity of OGA protein] which results in increased O-linked glycosylation of GSPT1 protein (PMID 23301498)
- [Enzyme Inhibitors results in decreased activity of OGA protein] which results in increased O-linked glycosylation of GSR protein (PMID 23301498)
- [Enzyme Inhibitors results in decreased activity of OGA protein] which results in increased O-linked glycosylation of GSTCD protein (PMID 23301498)
- [Enzyme Inhibitors results in decreased activity of OGA protein] which results in increased O-linked glycosylation of GSTM3 protein (PMID 23301498)
- [Enzyme Inhibitors results in decreased activity of OGA protein] which results in increased O-linked glycosylation of GSTO1 protein (PMID 23301498)
- [Enzyme Inhibitors results in decreased activity of OGA protein] which results in increased O-linked glycosylation of GSTP1 protein (PMID 23301498)
- [Enzyme Inhibitors results in decreased activity of OGA protein] which results in increased O-linked glycosylation of GSTZ1 protein (PMID 23301498)
- [Enzyme Inhibitors results in decreased activity of OGA protein] which results in increased O-linked glycosylation of GTF2A1 protein (PMID 23301498)
- [Enzyme Inhibitors results in decreased activity of OGA protein] which results in increased O-linked glycosylation of GTF2H1 protein (PMID 23301498)
- [Enzyme Inhibitors results in decreased activity of OGA protein] which results in increased O-linked glycosylation of GTF2I protein (PMID 23301498)
- [Enzyme Inhibitors results in decreased activity of OGA protein] which results in increased O-linked glycosylation of GTF3C1 protein (PMID 23301498)
- [Enzyme Inhibitors results in decreased activity of OGA protein] which results in increased O-linked glycosylation of GTF3C2 protein (PMID 23301498)
- [Enzyme Inhibitors results in decreased activity of OGA protein] which results in increased O-linked glycosylation of GTPBP1 protein (PMID 23301498)
- [Enzyme Inhibitors results in decreased activity of OGA protein] which results in increased O-linked glycosylation of GTSE1 protein (PMID 23301498)
- [Enzyme Inhibitors results in decreased activity of OGA protein] which results in increased O-linked glycosylation of H1-3 protein (PMID 23301498)
- [Enzyme Inhibitors results in decreased activity of OGA protein] which results in increased O-linked glycosylation of H2AC18 protein (PMID 23301498)
- [Enzyme Inhibitors results in decreased activity of OGA protein] which results in increased O-linked glycosylation of H2AZ1 protein (PMID 23301498)
- [Enzyme Inhibitors results in decreased activity of OGA protein] which results in increased O-linked glycosylation of H2BC14 protein (PMID 23301498)
- [Enzyme Inhibitors results in decreased activity of OGA protein] which results in increased O-linked glycosylation of H2BC17 protein (PMID 23301498)
- [Enzyme Inhibitors results in decreased activity of OGA protein] which results in increased O-linked glycosylation of H4C11 protein (PMID 23301498)
- [Enzyme Inhibitors results in decreased activity of OGA protein] which results in increased O-linked glycosylation of HADH protein (PMID 23301498)
- [Enzyme Inhibitors results in decreased activity of OGA protein] which results in increased O-linked glycosylation of HADHA protein (PMID 23301498)
- [Enzyme Inhibitors results in decreased activity of OGA protein] which results in increased O-linked glycosylation of HARS1 protein (PMID 23301498)
- [Enzyme Inhibitors results in decreased activity of OGA protein] which results in increased O-linked glycosylation of HAT1 protein (PMID 23301498)
- [Enzyme Inhibitors results in decreased activity of OGA protein] which results in increased O-linked glycosylation of HAUS6 protein (PMID 23301498)
- [Enzyme Inhibitors results in decreased activity of OGA protein] which results in increased O-linked glycosylation of HAUS7 protein (PMID 23301498)
- [Enzyme Inhibitors results in decreased activity of OGA protein] which results in increased O-linked glycosylation of HBD protein (PMID 23301498)
- [Enzyme Inhibitors results in decreased activity of OGA protein] which results in increased O-linked glycosylation of HBS1L protein (PMID 23301498)
- [Enzyme Inhibitors results in decreased activity of OGA protein] which results in increased O-linked glycosylation of HCCS protein (PMID 23301498)
- [Enzyme Inhibitors results in decreased activity of OGA protein] which results in increased O-linked glycosylation of HCFC1 protein (PMID 23301498)
- [Enzyme Inhibitors results in decreased activity of OGA protein] which results in increased O-linked glycosylation of HDAC1 protein (PMID 23301498)
- [Enzyme Inhibitors results in decreased activity of OGA protein] which results in increased O-linked glycosylation of HDAC2 protein (PMID 23301498)
- [Enzyme Inhibitors results in decreased activity of OGA protein] which results in increased O-linked glycosylation of HDGF protein (PMID 23301498)
- [Enzyme Inhibitors results in decreased activity of OGA protein] which results in increased O-linked glycosylation of HDHD3 protein (PMID 23301498)
- [Enzyme Inhibitors results in decreased activity of OGA protein] which results in increased O-linked glycosylation of HDHD5 protein (PMID 23301498)
- [Enzyme Inhibitors results in decreased activity of OGA protein] which results in increased O-linked glycosylation of HDLBP protein (PMID 23301498)
- [Enzyme Inhibitors results in decreased activity of OGA protein] which results in increased O-linked glycosylation of HEATR1 protein (PMID 23301498)
- [Enzyme Inhibitors results in decreased activity of OGA protein] which results in increased O-linked glycosylation of HEATR3 protein (PMID 23301498)
- [Enzyme Inhibitors results in decreased activity of OGA protein] which results in increased O-linked glycosylation of HEATR6 protein (PMID 23301498)
- [Enzyme Inhibitors results in decreased activity of OGA protein] which results in increased O-linked glycosylation of HEXIM1 protein (PMID 23301498)
- [Enzyme Inhibitors results in decreased activity of OGA protein] which results in increased O-linked glycosylation of HGH1 protein (PMID 23301498)
- [Enzyme Inhibitors results in decreased activity of OGA protein] which results in increased O-linked glycosylation of HINT1 protein (PMID 23301498)
- [Enzyme Inhibitors results in decreased activity of OGA protein] which results in increased O-linked glycosylation of HIRIP3 protein (PMID 23301498)
- [Enzyme Inhibitors results in decreased activity of OGA protein] which results in increased O-linked glycosylation of HMBS protein (PMID 23301498)
- [Enzyme Inhibitors results in decreased activity of OGA protein] which results in increased O-linked glycosylation of HMGB1 protein (PMID 23301498)
